Organism: Homo sapiens

Regulation collected from pathway and interaction resources:
- AR (Androgen receptor) regulates transcription of [this gene product] [HTRIdb; PMID 20610535]
- FOXO1 (Forkhead box protein O1) induces transcription of [this gene product] [TFactS; PMID 16492665]
- FOXP3 (Forkhead box protein P3) regulates transcription of [this gene product] [HTRIdb; PMID 20554955]
- PPARD (Peroxisome proliferator-activated receptor delta) induces transcription of [this gene product] [ExTRI, NTNU.Curated; PMID 19805517]
- SPRY4-IT1 acts on [this gene product] [ncRDeathDB; PMID 25344859]

Intercellular roles and location: intracellular, receptor

Target: LPIN2
Identifier: Q92539
Protein name: Phosphatidate phosphatase LPIN2